Text mining of the figure suggests these Homo sapiens genes: KEAP1, CAT, IL1B
Text mining of the figure suggests these Mus musculus genes: Keap1, Nfe2l2, Cat, 106821731

Caption: The mechanism of antioxidant and anti-inflammatory properties of hemp bioactive peptides on NF-κB and Keap1-Nrf2 signaling pathway. ROS, reactive oxygen species; IKKβ, inhibitor of κB Kinase β; NF-κB, Nuclear Factor κB; Keap1, Kelch-like ECH-associated protein 1; Nrf2, nuclear factor erythroid 2-related factor 2; ARE, antioxidant response elements; CAT, catalase; SOD, superoxide dismutase; GPx, glutathione peroxidase; HO-1, Heme Oxygenase-1; P, TNF, tumor necrosis factor; IL, interleukin, phosphorylation; represents promote or active; represents inhibit or inactive.
Paper: Antioxidant Properties of Hemp Proteins: From Functional Food to Phytotherapy and Beyond. Jiejia Zhang, et al. Molecules. 2022 Nov;27(22):7924. PMC9693028, F3
Pathway figure: Antioxidant Properties of Hemp Proteins: From Functional Food to Phytotherapy and Beyond
